Compound: Procyanidin B4
KEGG compound C10238
Also called: Catechin-(4alpha->8)-epicatechin

## Properties
  Formula: C30H26O12
  Exact mass: 578.1424
  Mol weight: 578.52

## Classification
  Lipids > PK  Polyketides > PK12 Flavonoids > PK1203 Proanthocyanidins
  Phytochemical compounds > Flavonoids > Complex flavonoids > Proanthocyanidins

## Cross-references
  CAS: 29106-51-2
  PubChem: 12424
  LIPIDMAPS: LMPK12030004
  KNApSAcK: C00002935
  NIKKAJI: J56.255F
